One subsystem of Scott2024 - Genome-scale metabolic model of Clostridium luticellarii (BioModels MODEL2411260001), a genome-scale metabolic model of Clostridium luticellarii: 1 reaction and 1 gene.
The model assigns no subsystems; reactions are grouped by the KEGG pathway of their KEGG reaction, so a group may be only a fragment of its pathway.

- Dihydroxyacetone phosphate <=> Glyceraldehyde 3-phosphate in the cytosol. Triose-phosphate isomerase (EC 5.3.1.1), encoded by CLJU_RS19265 [PRR84695.1].

Subsystem: Inositol phosphate metabolism